Cdyl (MGI:MGI:1339956)
GO-CAM causal activity model. Organism: Mus musculus.

Annotated activities:
- Cdyl has not obsolete methylated histone binding [GO_REF:0000008]
Other statements:
- Cdyl (located in nucleus) [GO_REF:0000008]